Reaction: an agmatinylcytidine34 in tRNAIle2 + 3 H(+) + AMP + 2 phosphate = agmatine + ATP + a cytidine1402 in 16S rRNA + H2O
Mass and charge balanced.
Compounds:
- an agmatinylcytidine34 in tRNAIle2 (MNXM148894; metacycM:agmatinylcytidine34-tRNA-Ile2), C14H24N7O10P2*2, charge -1, SMILES [*]OP(=O)([O-])OC[C@H]1O[C@@H](N2C=CC(=N)N=C2NCCCCNC(N)=[NH2+])[C@H](O)[C@@H]1OP(=O)([O-])O[*]
- H(+) (MNXM1; mnx:PROTON), H, charge 1, SMILES [H+]
- AMP (MNXM728294; chebi:456215), C10H12N5O7P, charge -2, SMILES NC1=NC=NC2=C1N=CN2[C@@H]1O[C@H](COP(=O)([O-])[O-])[C@@H](O)[C@H]1O
- phosphate (MNXM9; chebi:43474), HO4P, charge -2, SMILES [H]OP(=O)([O-])[O-]
- agmatine (MNXM328; chebi:58145), C5H16N4, charge 2, SMILES NC(=[NH2+])NCCCC[NH3+]
- ATP (MNXM3; chebi:30616), C10H12N5O13P3, charge -4, SMILES NC1=NC=NC2=C1N=CN2[C@@H]1O[C@H](COP(=O)([O-])OP(=O)([O-])OP(=O)([O-])[O-])[C@@H](O)[C@H]1O
- a cytidine1402 in 16S rRNA (MNXM9714; metacycM:16S-rRNA-cytidine1402), C9H11N3O11P2*2, charge -2, SMILES [*]OP(=O)([O-])OC[C@H]1O[C@@H](N2C=CC(N)=NC2=O)[C@H](O)[C@@H]1OP(=O)([O-])O[*]
- H2O (WATER; mnx:WATER), H2O, charge 0, SMILES [H]O[H]

The same reaction in each source database:
- ModelSEED: H2O + ATP + Agmatine + 16S-rRNA-cytidine1402 = 2 Phosphate + AMP + 3 H+ + agmatinylcytidine34-tRNA-Ile2

Names: tRNA(Ile)(2)-agmatinylcytidine synthase
EC numbers: 6.3.4.22 (tRNA(Ile)(2)-agmatinylcytidine synthase)
Source identifiers: ModelSEED rxn48085
MetaNetX MNXR187804
